Curated chemical-gene interactions, Comparative Toxicogenomics Database
Organism: Oryctolagus cuniculus

Effects on cell and tissue processes:
- [3,5-di-tert-butylchalcone 4'-carboxylic acid affects cholesterol metabolic process] which results in decreased abundance of the compound, in Trachea, Epithelial Cells, Cells, Cultured (PMID 2884032)
- [4-(2-(5,6,7,8-tetrahydro-5,5,8,8-tetramethyl-2-naphthalenyl)-1-propenyl)benzoic acid affects cholesterol metabolic process] which results in decreased abundance of the compound, in Trachea, Epithelial Cells, Cells, Cultured (PMID 2884032)
- [Am 580 affects cholesterol metabolic process] which results in decreased abundance of the compound, in Trachea, Epithelial Cells, Cells, Cultured (PMID 2884032)
- [Ch 80 affects cholesterol metabolic process] which results in decreased abundance of the compound, in Trachea, Epithelial Cells, Cells, Cultured (PMID 2884032)
- [Tretinoin affects cholesterol metabolic process] which results in decreased abundance of the compound, in Trachea, Epithelial Cells, Cells, Cultured (PMID 2884032)

Compound: cholesteryl sulfate (MeSH C007045)
